Trithionate (cpd01281) in ModelSEED biochemistry

formula O6S3, charge -2, mass 192.0; SMILES O=S(=O)([O-])SS(=O)(=O)[O-]; InChIKey KRURGYOKPVLRHQ-UHFFFAOYSA-L

Synonyms: (O3S.S.SO3)2-; 2,2,4,4-tetraoxido-1,5-dioxy-2,3,4-trisulfy-[5]catenate(2-); S3O6; Trithionat; [O3SSSO3](2-); [S3O6](2-)

KEGG C01861; MetaCyc CPD-552; ChEBI 15987; BiGG tton

Formed in:
- Tetrathionate => S + Trithionate (rxn24858)
Consumed in:
- H2O + Trithionate => Sulfate + H+ + H2S2O3 (rxn01415, EC 3.12.1.1)
- 3 H2O + Trithionate + A <=> 3 Sulfite + AH2 (rxn05802, EC 1.8.99.3)
- 2 H2O + Trithionate + A <=> 3 Sulfite + AH2 (rxn11417)
- 3 H2O + Trithionate + Acceptor <=> 3 Sulfite + Donor-H2 (rxn19910, EC 1.8.99.3)
- Sulfite + Trithionate + Donor-H2 <=> H2S2O3 + Acceptor (rxn20677)
- Trithionate [outside] + Menaquinol 8 [inside] <=> Sulfite [outside] + H2S2O3 [outside] + Menaquinone 8 [inside] (rxn30531)
- Trithionate [inside] + Ubiquinol-8 [outside] <=> Sulfite [inside] + H2S2O3 [inside] + Ubiquinone-8 [outside] (rxn30532)
- Trithionate + Donor-H2 <=> H+ + Sulfite + H2S2O3 + Acceptor (rxn48361)
- 3 H2O + Trithionate + Sulfur-Acceptors <=> 3 H+ + 3 Sulfite + Donor-H2 (rxn48817)